Caption: Control of the concentration of transcripts for enzymes involved in central carbon metabolism. Ratios of mRNA concentrations (white bar) and mRNA half-lives (grey bar) are represented for the three growth rate comparisons (left to right: 0.20 versus 0.10 h−1, 0.40 versus 0.20 h−1 and 0.63 versus 0.40 h−1) for 34 genes encoding enzymes of the central carbon metabolism. Growth rate comparisons for which the mRNA concentration is controlled mainly by degradation (ρD classes IV and V) are colored in red. The pathway names are given in boxes (PP: pentose phosphate pathway, ED: Entner–Doudoroff pathway, TCA: tricarboxylic acid cycle) and the direction of flow are indicated by arrows. Metabolites, GLC: glucose, PEP: phosphoenolpyruvate, 6PG: 6-phosphogluconate, PYR: pyruvate, OAA: oxaloacetate, AcCoA: acetyl-CoA and ACE: acetate. Enzymes, galM: galactose-1-epimerase, ptsH/ptsI/crr: PTS system, pgm: phosphoglucomutase, zwf: glucose 6-phosphate-1-dehydrogenase, fbaA: fructose bisphosphate aldolase, gapA: glyceraldehyde 3-phosphate dehydrogenase, pgk: phosphoglycerate kinase, gpmA: 2,3–bisphosphoglycerate-dependent phosphoglycerate mutase, gpmM: 2,3–bisphosphoglycerate-independent phosphoglycerate mutase, edd: phosphogluconate dehydratase, eda: Entner-Doudoroff aldolase, ppc: PEP carboxylase, pck: PEP carboxykinase, ppsA: PEP synthetase, lpd/aceF: pyruvate dehydrogenase, ackA: acetate kinase, acs: acetyl-CoA synthetase, gltA: citrate synthase, acnB: aconitase B, icd: isocitrate dehydrogenase, aceK: isocitrate dehydrogenase kinase/phosphatase, sdhA/B/C/D: succinate dehydrogenase, frdA/B: fumarate reductase, fumC: fumarase C, mqo: malate:quinone oxidoreductase and maeA/maeB: malic enzymes.
Paper: Dual role of transcription and transcript stability in the regulation of gene expression in Escherichia coli cells cultured on glucose at different growth rates. Thomas Esquerré, et al. Nucleic Acids Res. 2014 Feb;42(4):2460-2472. PMC3936743, F7
Pathway figure: Control of the concentration of transcripts for enzymes involved in central carbon metabolism
